SynGO synapse annotation of Gsg1l
GO-CAM causal activity model. Organism: Rattus norvegicus.
Rationale: GSG1L is a transmembrane protein concentrated within the postsynaptic density of CA3 neurons in the adult (mouse or rat) hippocampus (Figure 5G). GSG1L is found <50nm from AMPAR subunits GluA2 and GluA4 (~60% GSG1L particles). Sparse labeling of GSG1L was detected in extrasynaptic sites. Experimental description: From methods section: Hippocampal sections of adult Wistar rats (CA3 area, 80 nm thick) were processed for the postembedding immunogold labeling as described earlier (Kulik et al., 2002; Schwenk et al., 2009) and stained with affinity-purified mouse anti-GluA2/4 (Millipore, #MAB396) and two different rabbit anti-GSG1-l ABs (raised against aa 83-102 and aa 257-278; Figure S5B). Secondary ABs (1:20; British Biocell International, Cardiff, UK) were coupled to either 10 nm gold particles (for GluR2/4) or 15 nm gold particles (for GSG1-l).

Annotated activities:
1. activity of Gsg1l [PMID 22632720]
   occurs in: postsynaptic density membrane (part of glutamatergic synapse (part of hippocampal formation)) [PMID 22632720]

Gene products: Gsg1l